Relations of Homo sapiens SNRNP48 in Comparative Toxicogenomics Database, through Pathway Commons
Pathway Commons computed the links between genes from records about chemicals. Many just mean that two genes share a chemical or a treatment in the cited papers.

SNRNP48 has its state changed by AQP7 [PMID 11972053, 32406909]; AQP9 [PMID 11972053, 19341753, 32406909]; AS3MT [PMID 28537708, 32406909]; CTSL [PMID 23968587, 32406909]; GSTO1 [PMID 16930657, 32406909]; PNP [PMID 12928150, 19248796, 32406909]; SLCO1B1 [PMID 16479312, 32406909].
SNRNP48 is affected by 5-fluorouracil [PMID 16510598]; aflatoxin B1 [PMID 30157460]; all-trans-retinoic acid [PMID 33167477]; arsenite(3-) [PMID 32406909]; benzo[a]pyrene [PMID 27901495]; benzo[a]pyrene diol epoxide I [PMID 20018196, 26238291]; bortezomib [PMID 20977926]; carbamazepine [PMID 25979313]; cyclosporin A [PMID 19770486, 20106945, 21632981]; ethyl methanesulfonate [PMID 23649840]; formaldehyde [PMID 23649840]; methyl methanesulfonate [PMID 23649840]; methylmercury chloride [PMID 28001369]; perfluorooctane-1-sulfonic acid [PMID 27153767]; trichostatin A [PMID 28542535]; valproic acid [PMID 23179753, 25192806, 27188386, 29154799]; versicolorin A [PMID 32106047].
SNRNP48 is in a complex with G3BP1.